Current knowledge and recent advances in understanding metabolism of the model cyanobacterium Synechocystis sp. PCC 6803
Current knowledge and recent advances in understanding metabolism of the model cyanobacterium Synechocystis sp. PCC 6803. Lauren A. Mills, et al. Biosci Rep. 2020 Apr 30;40(4):BSR20193325. PMC7133116, F2

Biosynthetic steps involved in glycolysis and gluconeogenesis are highlighted in red and blue respectively. Steps in the Entner–Doudoroff pathway are highlighted in green. Steps involved in the oxidative pentose phosphate pathway and the Calvin–Benson–Bassham cycle are highlighted in orange and purple, respectively. Fermentation pathways are highlighted in pink. Photorespiration pathways are highlighted in olive. Where enzymes catalyse reactions in two pathways, the arrows are split between their respective colours. The carboyxsome is represented as a purple octagon. Cofactors in each reaction are shown with the exception of protons, water, oxygen and inorganic phosphate.

Text mining of the figure suggests these Homo sapiens genes: RPIA, RPE, FBP2, FBP1, EDA, PGP, HPR, PDHB, SDHA
